indol-3-ylacetaldehyde (Homo sapiens): relations recorded in Recon X
These relations were computed from reaction records, so a cited paper may support only one of the underlying steps.

indol-3-ylacetaldehyde is produced from tryptaminium [PMID 8920635, 9653080, 9924972, 15035803].
indol-3-ylacetaldehyde is used to produce indole-3-acetate [PMID 6377948, 9884322, 18983992, 18983993].